CMP-3-deoxy-D-manno-octulosonate Biosynthesis

ModelSEED biochemistry holds 10 reactions in this class.

Broader classes: CMP-sugar Biosynthesis; Sugar Nucleotide Biosynthesis; Sugar Biosynthesis; Carbohydrate Biosynthesis

Pathways whose reactions all fall in this class (2):
- CMP-3-deoxy-D-manno-octulosonate biosynthesis (7 reactions)
- CMP-8-amino-3,8-dideoxy-D-manno-octulosonate biosynthesis (8 reactions)